Pathway: polypeptide chain elongation
Organism: Aliivibrio fischeri (strain MJ11) (Vibrio fischeri)

Class: Protein biosynthesis

Member: Elongation factor protein EfpL, gene efpL (VFMJ11_1350), UniProt B5FE04
  Location: Cytoplasm
  Function: Involved in peptide bond synthesis. Alleviates ribosome stalling at di-proline-containing sequences; in rare cases stalled nascent peptides lacking di-Pro can also be rescued.
  Evidence for the pathway: by sequence model
